EC 2.4.1.15: alpha,alpha-trehalose-phosphate synthase (UDP-forming) (BRENDA) (part 4 of 6)

Protein in Pyricularia oryzae: gene tps1 [Fernandez 2011]; MGG_03860 (G4NHF4) [Wang 2019a]
Natural substrates and products in Pyricularia oryzae: UDP-alpha-D-glucose + D-glucose 6-phosphate -> UDP + alpha,alpha-trehalose 6-phosphate [Fernandez 2011, Wang 2019a]
Function in Pyricularia oryzae: malfunction (DELTAtps1 strains have reduced NADPH levels during growth on nitrate-containing media due to decreased G6PDH activity) [Fernandez 2011]; metabolism (the first step in trehalose biosynthesis involves trehalose 6-phosphate synthase, Tps1) [Fernandez 2011]; physiological function (the non-reducing disaccharide, trehalose, is present in conidia of the fungus and is mobilized during appressorium formation. Trehalose 6-phosphate synthase protein ia a regulator during infection by the rice blast fungus Magnaporthe oryzae. Tps1 functions as a sugar sensor to integrate carbon and nitrogen metabolism and regulate a subset of primary and secondary metabolic pathways, such as the oxidative pentose phosphate pathway and pigment formation, respectively, during plant colonization, allowing the fungus to adapt to the nutritional and redox conditions encountered in the plant cell and establish disease. Tps1 regulates gene expression via the modulation of NADPH. Tps1 also regulates Nmr activity, involved in nitrogen metabolism, mechanism, overview) [Fernandez 2011]
Source tissue in Pyricularia oryzae: conidium [Fernandez 2011]
Variants in Pyricularia oryzae: E396A (the mutant shows decreased catalytic activity compared to the wild type enzyme) [Wang 2019a]; K294A (the mutant shows decreased catalytic activity compared to the wild type enzyme) [Wang 2019a]; R22A (the mutant shows decreased catalytic activity compared to the wild type enzyme) [Wang 2019a]; R22G (the mutant shows decreased catalytic activity compared to the wild type enzyme) [Wang 2019a]; R289A (the mutant shows decreased catalytic activity compared to the wild type enzyme) [Wang 2019a]; R327A (the mutant shows decreased catalytic activity compared to the wild type enzyme) [Wang 2019a]; W108A (the mutant shows decreased catalytic activity compared to the wild type enzyme) [Wang 2019a]; W108S (the mutant shows decreased catalytic activity compared to the wild type enzyme) [Wang 2019a]; Y99A (the mutant shows decreased catalytic activity compared to the wild type enzyme) [Wang 2019a]; Y99V (the mutant shows decreased catalytic activity compared to the wild type enzyme) [Wang 2019a]
Subunits in Pyricularia oryzae: monomer or dimer of multimer (x * 53500, SDS-PAGE, the enzyme exists as a mixture of monomer, dimer, and oligomer in solution) [Wang 2019a]
Crystal structure in Pyricularia oryzae: apoenzyme, enzyme in complex with UDP-alpha-D-glucose, and enzyme in complex with UDP-alpha-D-glucose and D-glucose 6-phosphate or UDP and alpha,alpha-trehalose 6-phosphate, sitting drop vapor diffusion method, using 0.2 M ammonium sulfate, 0.1 M Tris-HCl, pH 8.9, and 20% (w/v) PEG 3350 [Wang 2019a]
Cloning in Pyricularia oryzae: expressed in Escherichia coli Rosetta-gami 2(DE3) cells [Wang 2019a]
Purification in Pyricularia oryzae: nickel chelating bead chromatography and Superdex S200 gel filtration [Wang 2019a]
Names used in Pyricularia oryzae: TPS1 [Fernandez 2011, Wang 2019a]; trehalose-6-phosphate synthase [Fernandez 2011, Wang 2019a]; T6P synthase [Wang 2019a]; TPS [Wang 2019a]; UDP-glucose:D-glucose-6-phosphate 1-alpha-D-glucosyltransferase [Wang 2019a]

Protein in Ascaris suum: tps1 (H2BIV4), tps2 (H2BIV5) (tps1 (H2BIV4): gene tps1; tps2 (H2BIV5): gene TPS2) [Dmitryjuk 2013]
Substrates and products in Ascaris suum: the purified native enzyme is not absolutely substrate-specific, besides glucose 6-phosphate, the enzyme is able to use fructose 6-phosphate as an acceptor of glucose. The enzyme is inactive in the presence of glucose and fructose [Dmitryjuk 2013]; UDP-glucose + D-glucose 6-phosphate -> UDP + alpha,alpha-trehalose 6-phosphate [Dmitryjuk 2013]
Metals and ions in Ascaris suum: CaCl2 (activates 1.44fold at 10 mM) [Dmitryjuk 2013]; MgCl2 (activates 2fold at 10 mM) [Dmitryjuk 2013]; NaCl (activates at 10 mM) [Dmitryjuk 2013]
Inhibitors (-) in Ascaris suum: EDTA (55% inhibition at 10 mM; 55% inhibition at 10 mM) [Dmitryjuk 2013]; Fe3+ (32% inhibition at 10 mM; 32% inhibition at 10 mM) [Dmitryjuk 2013]; K+ (50% inhibition at 10 mM; 50% inhibition at 10 mM) [Dmitryjuk 2013]; Zn2+ [Dmitryjuk 2013]
Specific activity in Ascaris suum: 150.5 µmol/min/mg (purified native enzyme, pH 4.0, 37°C) [Dmitryjuk 2013]
Function in Ascaris suum: evolution (the enzyme belongs to the glucosyltransferase-GTB-type superfamily) [Dmitryjuk 2013]
Source tissue in Ascaris suum: muscle [Dmitryjuk 2013]
Subunits in Ascaris suum: x * 66000, SDS-PAGE [Dmitryjuk 2013]
Molecular weight in Ascaris suum: 66000 Da (x * 66000, SDS-PAGE) [Dmitryjuk 2013]
pH optimum in Ascaris suum: 3.8-4.2 [Dmitryjuk 2013]
pH range in Ascaris suum: 3-7 (activity range) [Dmitryjuk 2013]
Temperature optimum in Ascaris suum: 35 °C [Dmitryjuk 2013]
Temperature range in Ascaris suum: 20-60 °C (activity range, at 40°C, the enzyme demonstrates 87.04% of its maximum activity. A rapid decrease in the enzyme activity occurs at 50°C with 35.27% of maximum activity, completely loss of activity above 60°C) [Dmitryjuk 2013]
pI in Ascaris suum: 5.4 (isoelectric focusing) [Dmitryjuk 2013]
Cloning in Ascaris suum: gene tps1, DNA and amino acid sequence determination and analysis, phylogenetic analysis [Dmitryjuk 2013]; gene tps2, DNA and amino acid sequence determination and analysis, phylogenetic analysis [Dmitryjuk 2013]
Purification in Ascaris suum: native enzyme from female worm muscle 265fold by ammonium sulfate fractionation, anion exchange chromatography, and gel filtration [Dmitryjuk 2013]
Names used in Ascaris suum: T6P synthase [Dmitryjuk 2013]; TPS [Dmitryjuk 2013]; trehalose 6-phosphate synthase [Dmitryjuk 2013]

Protein in Dictyostelium discoideum: studied in [Killick 1979]
Reaction and mechanism in Dictyostelium discoideum: UDP-alpha-D-glucose + D-glucose 6-phosphate = UDP + alpha,alpha-trehalose 6-phosphate (complex bimodal kinetics) [Killick 1979]
Substrates and products in Dictyostelium discoideum: ADP-alpha-D-glucose + D-glucose 6-phosphate -> ADP + alpha,alpha-trehalose 6-phosphate (13.4% of the activity with GDPglucose) [Killick 1979]; GDP-glucose + D-glucose 6-phosphate -> trehalose 6-phosphate + GDP (18.4% of the activity with UDP-glucose) [Killick 1979]; TDP-glucose + glucose 6-phosphate -> trehalose 6-phosphate + TDP (15.9% of the activity with UDPglucose) [Killick 1979]; UDPglucose + glucose 6-phosphate -> trehalose 6-phosphate + UDP (absolute specificity for glucose 6-phosphate) [Killick 1979]
Metals and ions in Dictyostelium discoideum: K+ (maximal activation at 400 mM KCl) [Killick 1979]; Mg2+ (activation) [Killick 1979]
Activators (+) in Dictyostelium discoideum: chondroitin sulfate (activation) [Killick 1979]; EDTA (activation) [Killick 1979]; heparin (activation) [Killick 1979]; Tween 80 (slight activation) [Killick 1979]
Inhibitors (-) in Dictyostelium discoideum: Cemusol NPT-12 (weak inhibition) [Killick 1979]; Triton X-100 (weak inhibition) [Killick 1979]
KM in Dictyostelium discoideum: complex bimodal kinetics [Killick 1979]
Specific activity in Dictyostelium discoideum: 6.179 µmol/min/mg [Killick 1979]
Source tissue in Dictyostelium discoideum: sporocarp [Killick 1979]
pH optimum in Dictyostelium discoideum: 6.5 [Killick 1979]
pH range in Dictyostelium discoideum: 5.5-8 (pH 5.5: about 75% of maximal activity, pH 8.0: about 70% of maximal activity) [Killick 1979]
Thermal stability in Dictyostelium discoideum: 48 °C (5 min, 44% of its original activity is recovered) [Killick 1979]; 55 °C (5 min, 5% of its original activity is recovered) [Killick 1979]
Stability in Dictyostelium discoideum: stable to at least 4 successive freeze/thaw cycles [Killick 1979]
Storage in Dictyostelium discoideum: -12°C, stable for at least 11 weeks [Killick 1979]; 4-6°C, 2 d, enzyme retains 75% of its activity after 2 d and 25% of its activity after 3 d [Killick 1979]
Purification in Dictyostelium discoideum: partial [Killick 1979]

Protein in Rhodococcus opacus: otsA1 (A4K8Z1), otsA2 (A4K8Z2) (otsA1 (A4K8Z1): OtsA1; otsA2 (A4K8Z2): OtsA2) [Tischler 2013]
Natural substrates and products in Rhodococcus opacus: UDP-glucose + D-glucose 6-phosphate -> UDP + alpha,alpha-trehalose 6-phosphate [Tischler 2013]
Substrates and products in Rhodococcus opacus: ADP-glucose + D-glucose 6-phosphate -> ADP + alpha,alpha-trehalose 6-phosphate (recombinant His10-tagged OtsA1 shows highest activity with ADP-glucose and UDP-glucose, whereas recombinant His10-tagged OtsA2 prefers UDP-glucose) [Tischler 2013]; UDP-glucose + D-glucose 6-phosphate -> UDP + alpha,alpha-trehalose 6-phosphate (recombinant His10-tagged OtsA1 shows highest activity with ADP-glucose and UDP-glucose, whereas recombinant His10-tagged OtsA2 prefers UDP-glucose) [Tischler 2013]
Metals and ions in Rhodococcus opacus: heparin in assays has no effect on the activity of recombinant OtsA1-His10 [Tischler 2013]
Activators (+) in Rhodococcus opacus: heparin (the activity of OtsA2-His10 is significantly increased, most of all when UDP-glucose is used as substrate) [Tischler 2013]
Function in Rhodococcus opacus: metabolism (in the OtsAB pathway, a trehalose-6-phosphate synthase (TPS, OtsA) catalyzes the formation of trehalose-6-phosphate from a glucosyl nucleotide and glucose-6-phosphate) [Tischler 2013]; physiological function (isozyme OstA2 mainly contributes to the trehalose pool of strain 1CP) [Tischler 2013]; physiological function (isozyme OtsA1 seems to be involved in the overproduction of trehalose lipids) [Tischler 2013]
pH optimum in Rhodococcus opacus: 7 [Tischler 2013]; 8 (assay at) [Tischler 2013]
pH range in Rhodococcus opacus: 6-8 (drastic decrease in enzyme activity is observed at pH values below pH 6.0 and above pH 8.0) [Tischler 2013]
Temperature optimum in Rhodococcus opacus: 35-40 °C [Tischler 2013]; 37 °C (assay at) [Tischler 2013]
Temperature range in Rhodococcus opacus: 20-50 °C (drastic decrease in enzyme activity is observed at temperatures below 20°C and above 50°C) [Tischler 2013]
Storage in Rhodococcus opacus: -20°C, recombinant His10-tagged isozyme OtsA2 gel filtration pool for 7 days yields 76% of its initial activity [Tischler 2013]; -20°C, recombinant His10-tagged isozyme OtsA2 gel filtration pool loses its activity after thawing [Tischler 2013]; 4°C, purified recombinant His10-tagged isozyme OtsA1almost loses its entire activity overnight [Tischler 2013]; 4°C, purified recombinant His10-tagged isozyme OtsA2 keeps a stable activity over several days [Tischler 2013]
Cloning in Rhodococcus opacus: gene otsA1, DNA and amino acid sequence determination and analysis, phylogenetic analysis, cloning in Escherichia coli strain DH5alpha, recombinant expression as His10-tagged isozyme in Escherichia coli strain BL21 CodonPlus(DE3)-RP [Tischler 2013]; gene otsA2, DNA and amino acid sequence determination and analysis, , phylogenetic analysis, cloning in Escherichia coli strain DH5alpha, recombinant expression as His10-tagged isozyme in Escherichia coli strain BL21 CodonPlus(DE3)-RP [Tischler 2013]
Purification in Rhodococcus opacus: recombinant His10-tagged isozyme from Escherichia coli strain BL21 CodonPlus(DE3)-RP by nickel affinity chromatography, ultrafiltration, tag cleavage by Factor Xa [Tischler 2013]
Names used in Rhodococcus opacus: OtsA1 [Tischler 2013]; OtsA2 [Tischler 2013]; trehalose phosphate synthase [Tischler 2013]

Protein in Arthrobacter sp.: otsA (Q1KLW0) (gene otsA) [Jiang 2010]; otsA (C7EZF1) (isolated from the alpine permafrost, CGMCC 1.8987, gene otsA) [Chen 2011]
Natural substrates and products in Arthrobacter sp.: UDP-alpha-D-glucose + D-glucose 6-phosphate -> UDP + alpha,alpha-trehalose 6-phosphate [Jiang 2010, Chen 2011]
Activators (+) in Arthrobacter sp.: increase of trehalose in the first 2-3 h of cold shock [Chen 2011]
KM in Arthrobacter sp.: the high catalytic efficiency of OtsA results from the high affinity of the enzyme for uridine 5'-diphosphoglucose at low temperatures [Jiang 2010]
kcat/KM in Arthrobacter sp.: the high catalytic efficiency of OtsA results from the high affinity of the enzyme for uridine 5'-diphosphoglucose at low temperatures [Jiang 2010]
Function in Arthrobacter sp.: physiological function (the multifunctional protein, OtsA, is indispensable for bacterial survival in various environments. The catalytic efficiency of OtsA is affected by its N-loop at low temperatures. The flexibility of the OtsA N-loop is related to the growth temperature of the respective bacterial species) [Jiang 2010]; evolution (Arthrobacter strain A3 has only two trehalose synthesis pathways (OtsA/B and TreS), while other Arthrobacter spp. have three) [Chen 2011]; physiological function (regulation of OtsA expression during cold shock, both low temperature and accumulation of trehalose can inhibit OtsA expression, overview) [Chen 2011]
Expression in Arthrobacter sp.: down-regulated (both low temperature and accumulation of trehalose can inhibit OtsA expression, increase of trehalose in the first 2.3 h of cold shock) [Chen 2011]
Variants in Arthrobacter sp.: construction of N-loop exchange mutations of the otsA gene, the mutants show altered catalytic efficiencies at temperatures from 16 to 37°C compared to the wild-type enzyme, overview [Jiang 2010]
pH optimum in Arthrobacter sp.: 7.5 (assay at) [Jiang 2010]
Temperature optimum in Arthrobacter sp.: 37 °C (assay at) [Jiang 2010]; 4 °C [Chen 2011]
Temperature range in Arthrobacter sp.: 16-37 °C (tested activity range) [Jiang 2010]; 4-20 °C (catalytic activity of OtsA at 4°C is 1.2fold greater than that at 20°C) [Chen 2011]
Cloning in Arthrobacter sp.: gene otsA, expression of His-tagged wild-type and mutant enzymes in Escherichia coli strain B21(DE3) [Jiang 2010]; gene otsA, DNA amnd amino acid sequence determination and analysis [Chen 2011]
Purification in Arthrobacter sp.: recombinant His-tagged wild-type and mutant enzymes from Escherichia coli strain B21(DE3) by nickel affinity chromatography [Jiang 2010]
Names used in Arthrobacter sp.: OtsA [Jiang 2010, Chen 2011]; trehalose-6-phosphate synthase [Jiang 2010]

Protein in Mycobacterium tuberculosis: studied in [Lornitzo 1964, De Smet 2000, Pan 2002]
Natural substrates and products in Mycobacterium tuberculosis: UDPglucose + glucose 6-phosphate -> trehalose 6-phosphate + UDP [Pan 2002]
Substrates and products in Mycobacterium tuberculosis: UDPglucose + glucose 6-phosphate -> trehalose 6-phosphate + UDP [Lornitzo 1964, De Smet 2000]; ADP-alpha-D-glucose + D-glucose 6-phosphate -> ADP + alpha,alpha-trehalose 6-phosphate [Pan 2002]; CDP-glucose + D-glucose 6-phosphate -> trehalose 6-phosphate + CDP [Pan 2002]; GDP-glucose + D-glucose 6-phosphate -> trehalose 6-phosphate + GDP [Pan 2002]; TDP-glucose + glucose 6-phosphate -> trehalose 6-phosphate + TDP [Pan 2002]; UDPglucose + glucose 6-phosphate -> trehalose 6-phosphate + UDP (absolute specificity for glucose 6-phosphate) [Pan 2002]
Metals and ions in Mycobacterium tuberculosis: Mn2+ (10 mM, 2fold increase of activity) [Pan 2002]
Activators (+) in Mycobacterium tuberculosis: heparin [Pan 2002]
Inhibitors (-) in Mycobacterium tuberculosis: transglycosylase inhibitor is an oligonucleotide containing between 6 and 9 purine bases and no pyrimidine bases, noncompetitively inhibits the transglucosylase [Lornitzo 1964]; Polyribonucleotide inhibitor from Mycobacterium tuberculosis [Lornitzo 1964]
KM in Mycobacterium tuberculosis: 4 mM for glucose-6-phosphate (with GDPglucose as glucosyl donor) [Pan 2002]; 7 mM for glucose-6-phosphate (with UDPglucose as glucosyl donor) [Pan 2002]; 16 mM for GDPglucose [Pan 2002]; 18 mM for UDPglucose [Pan 2002]
Subunits in Mycobacterium tuberculosis: tetramer (4 * 58000, SDS-PAGE) [Pan 2002]
Molecular weight in Mycobacterium tuberculosis: 58000 Da (4 * 58000, SDS-PAGE) [Pan 2002]; 220000 Da (gel filtration) [Pan 2002]
Application in Mycobacterium tuberculosis: medicine (the enzyme should be a valuable target for chemotherapeutic intervention in tuberculosis) [Pan 2002]

Protein in Candida albicans: studied in [Chen 2004, Martinez-Esparza 2009]; TPS1 (Q92410) [Miao 2017]
Natural substrates and products in Candida albicans: trehalose is able to protect the integrity of the cells against a variety of environmental stresses such as desiccation, dehydration, heat, cold, and oxidation, probably via reduction of protein denaturation through protein-trehalose interactions, the enzyme might be a radical scavenger [Chen 2004]; UDP-alpha-D-glucose + D-glucose 6-phosphate -> UDP + alpha,alpha-trehalose 6-phosphate (step in trehalose biosynthesis) [Chen 2004]; UDP-alpha-D-glucose + D-glucose 6-phosphate -> UDP + alpha,alpha-trehalose 6-phosphate [Miao 2017]
Substrates and products in Candida albicans: UDP-alpha-D-glucose + D-glucose 6-phosphate -> UDP + alpha,alpha-trehalose 6-phosphate [Chen 2004]
Metals and ions in Candida albicans: Mg2+ (5 mM used in assay conditions) [Miao 2017]
Inhibitors (-) in Candida albicans: validoxylamine A [Miao 2017]
Function in Candida albicans: physiological function (disruption of the TPS2 gene encoding the only trehalose 6-phosphate phosphatase activity in Candida albicans causes a pleiotropic defective phenotype, maintaining the cell wall integrity and the ability to form chlamydospores. A homozygous tps2Delta/tps2Delta shows reduced growth at high temperatures and a marked sensitivity to heatshock and severe oxidative exposure. Exponential tps2Delta null cells display an adaptive response to oxidative stress as well as cross-tolerance between temperature and oxidative stress. Differential measurement of trehalose and trehalose 6-phosphate, revealed a significant accumulation of trehalose 6-phosphate in tps2Delta cells, which is enhanced after oxidative exposure. The level of trehalose 6-phosphate in parental cells is virtually undetectable, and oxidative treatment only induces the synthesis of free trehalose) [Martinez-Esparza 2009]
Expression in Candida albicans: up-regulated (a transitory increase in the expression of TPS2 and TPS1 genes is promoted in wild-type cells inresponse to acute, but not to gentleoxidative exposure) [Martinez-Esparza 2009]
Variants in Candida albicans: D379A (inactive) [Miao 2017]; E387A (inactive) [Miao 2017]; K285A (inactive) [Miao 2017]; Y89F (inactive) [Miao 2017]
Crystal structure in Candida albicans: enzyme bound to either UDPG or UDP-alpha-D-glucose and D-glucose 6-phosphate or inhibitor validoxylamine A and UDP, hanging drop vapor diffusion method, using 0.2 M lithium sulfate, 0.1 M Tris, pH 8.5, and 40% (w/v) polyethylene glycol 400 [Miao 2017]
Cloning in Candida albicans: expressed in Escherichia coli BL21(DE3)pLysS cells [Miao 2017]
Purification in Candida albicans: Ni-NTA column chromatography and Superdex S200 gel filtration [Miao 2017]
Names used in Candida albicans: TPS1 [Chen 2004, Miao 2017]; trehalose-6-phosphate synthase [Chen 2004, Miao 2017]

Protein in Callinectes sapidus: TPS (B8QRI5) (trehalose 6-phosphate synthase 1) [Chung 2008]; TPS1 (E1U2Z7), TPS1 (E1U2Z8), TPS1 (E1U2Z9), TPS1 (E1U300) (TPS1 (E1U2Z7): isozyme 1; collected from the upper Chesapeake Bay, China; TPS1 (E1U2Z8): isozyme 1a; collected from the upper Chesapeake Bay, China; TPS1 (E1U2Z9): isozyme 1b; collected from the upper Chesapeake Bay, China; TPS1 (E1U300): isozyme 1c; collected from the upper Chesapeake Bay, China) [Shi 2014]
Natural substrates and products in Callinectes sapidus: UDP-glucose + D-glucose 6-phosphate -> UDP + alpha,alpha-trehalose 6-phosphate [Shi 2014]
Function in Callinectes sapidus: differences in muscle trehalose content in female and male animals due to polymorphisms [Shi 2014]
Expression in Callinectes sapidus: up-regulated (lipopolysaccharide treatment results in increase in expression, enzyme activity, and hemolymph trehalose levels) [Chung 2008]
Source tissue in Callinectes sapidus: hemocyte (correlation between TPS activity in hemocytes and hemolymph trehalose levels is found during the molt cycle) [Chung 2008]; basal swimming muscle [Shi 2014]; claw muscle (in both males and females, the darker muscles exhibit greater amounts of trehalose, trehalose 6-phosphate synthase, and trehalase activities than the light colored) [Shi 2014]; ubiquitous expression of CasTPS in most tissues [Shi 2014]
Subunits in Callinectes sapidus: isozyme domain structure, overview [Shi 2014]; isozyme domain structure, overview. The isozyme 1 encodes both a putative TPS and a TPP domain in tandem [Shi 2014]; isozyme domain structure, overview. The isozyme 1b encodes both a putative TPS and a TPP domain in tandem [Shi 2014]
Cloning in Callinectes sapidus: isozyme TPS1, DNA and amino acid sequence determination and analysis, sequence comparison and phylogenic analysis, the full-length cDNA sequence of four structural isoforms of trehalose-6-phosphate synthase (TPS) is isolated fromchela muscles of an adult female crabl. Two isoforms of Callinectes sapidus TPS encode functional domains of TPS and trehalose-6-phosphorylase, TPP, EC 2.4.1.216, in tandem as a fused gene product of Escherichia coli Ost A and Ost B. The other two isoforms contain only a single TPS domain. Quantitative RT-PCR isozyme expression analysis [Shi 2014]; isozyme TPS1a, DNA and amino acid sequence determination and analysis, sequence comparison and phylogenic analysis, the full-length cDNA sequence of four structural isoforms of trehalose-6-phosphate synthase (TPS) is isolated fromchela muscles of an adult female crab. Two isoforms of Callinectes sapidus TPS encode functional domains of TPS and trehalose-6-phosphorylase, TPP, EC 2.4.1.216, in tandem as a fused gene product of Escherichia coli Ost A and Ost B. The other two isoforms contain only a single TPS domain. Quantitative RT-PCR isozyme expression analysis [Shi 2014]; isozyme TPS1b, DNA and amino acid sequence determination and analysis, sequence comparison and phylogenic analysis, the full-length cDNA sequence of four structural isoforms of trehalose-6-phosphate synthase (TPS) is isolated fromchela muscles of an adult female crab. Two isoforms of Callinectes sapidus TPS encode functional domains of TPS and trehalose-6-phosphorylase, TPP, EC 2.4.1.216, in tandem as a fused gene product of Escherichia coli Ost A and Ost B. The other two isoforms contain only a single TPS domain. Quantitative RT-PCR isozyme expression analysis [Shi 2014]; isozyme TPS1c, DNA and amino acid sequence determination and analysis, sequence comparison and phylogenic analysis, the full-length cDNA sequence of four structural isoforms of trehalose-6-phosphate synthase (TPS) is isolated fromchela muscles of an adult female crab. Two isoforms of Callinectes sapidus TPS encode functional domains of TPS and trehalose-6-phosphorylase, TPP, EC 2.4.1.216, in tandem as a fused gene product of Escherichia coli Ost A and Ost B. The other two isoforms contain only a single TPS domain. Quantitative RT-PCR isozyme expression analysis [Shi 2014]
Names used in Callinectes sapidus: trehalose 6-phosphate synthase 1 [Chung 2008]; TPS [Shi 2014]; trehalose-6-phosphate synthase [Shi 2014]

Protein in Halorhodospira halochloris: studied in [Lippert 1993]
Reaction and mechanism in Halorhodospira halochloris: UDP-alpha-D-glucose + D-glucose 6-phosphate = UDP + alpha,alpha-trehalose 6-phosphate (ordered bi-bi mechanism) [Lippert 1993]
Substrates and products in Halorhodospira halochloris: UDPglucose + glucose 6-phosphate -> trehalose 6-phosphate + UDP (specific for UDPglucose, no reaction with ADPglucose or GDPglucose) [Lippert 1993]
Metals and ions in Halorhodospira halochloris: KHCO3 (100-300 mM, activation) [Lippert 1993]; Mg2+ (optimal concentration: 3-6 mM MgCl2) [Lippert 1993]; NaHCO3 (100-300 mM, activation) [Lippert 1993]
Inhibitors (-) in Halorhodospira halochloris: trehalose (non-competitive) [Lippert 1993]
KM in Halorhodospira halochloris: 1.5 mM for UDPglucose [Lippert 1993]; 2 mM for glucose 6-phosphate [Lippert 1993]
Specific activity in Halorhodospira halochloris: 0.127 µmol/min/mg (UDPglucose) [Lippert 1993]
Localisation in Halorhodospira halochloris: soluble [Lippert 1993]
Molecular weight in Halorhodospira halochloris: 63000 Da (gel filtration) [Lippert 1993]
pH optimum in Halorhodospira halochloris: 6.5 (potassium phosphate buffer) [Lippert 1993]; 7 (Tris/HCl buffer) [Lippert 1993]
Temperature optimum in Halorhodospira halochloris: 50 °C [Lippert 1993]
Stability in Halorhodospira halochloris: stabilization during purification, 10fold by addition of 20 mM MgCl2, 50 mM NaCl, 2 M glycine betaine and 5 mM mercaptoethanol [Lippert 1993]
Storage in Halorhodospira halochloris: -18°C, 2-3 d, no loss of activity [Lippert 1993]
Purification in Halorhodospira halochloris: partial [Lippert 1993]

Protein in Hyalophora cecropia: studied in [Murphy 1965]
Substrates and products in Hyalophora cecropia: UDPglucose + glucose 6-phosphate -> trehalose 6-phosphate + UDP [Murphy 1965]
Metals and ions in Hyalophora cecropia: Ba2+ (activation) [Murphy 1965]; Ca2+ (activation) [Murphy 1965]; Mg2+ (activation) [Murphy 1965]; Mn2+ (activation) [Murphy 1965]
Inhibitors (-) in Hyalophora cecropia: cellobiose [Murphy 1965]; glucose 6-phosphate (high concentrations) [Murphy 1965]; trehalose (non-competitive to UDPglucose) [Murphy 1965]; Zn2+ [Murphy 1965]
KM in Hyalophora cecropia: 0.3 mM for UDPglucose [Murphy 1965]; 5 mM for glucose 6-phosphate [Murphy 1965]
Source tissue in Hyalophora cecropia: fat body (of larvae) [Murphy 1965]; larva [Murphy 1965]; pupa [Murphy 1965]
pH optimum in Hyalophora cecropia: 7 [Murphy 1965]
Stability in Hyalophora cecropia: stable to dialysis against either water or 0.1 M Tris-maleate buffer, pH 7.0 [Murphy 1965]
Storage in Hyalophora cecropia: -12°C, stored as lyophilized powder, stable for 7 months [Murphy 1965]

Protein in Pleurotus ostreatus: studied in [Lei 2017]
Natural substrates and products in Pleurotus ostreatus: UDP-alpha-D-glucose + D-glucose 6-phosphate -> UDP + alpha,alpha-trehalose 6-phosphate [Lei 2017]
Metals and ions in Pleurotus ostreatus: Mg2+ (12.5 mM used in assay conditions) [Lei 2017]
KM in Pleurotus ostreatus: 0.14 mM for D-glucose 6-phosphate (at pH 7.4 and 30°C) [Lei 2017]; 0.17 mM for UDP-alpha-D-glucose (at pH 7.4 and 30°C) [Lei 2017]
kcat in Pleurotus ostreatus: 5.89 s-1 for D-glucose 6-phosphate (at pH 7.4 and 30°C) [Lei 2017]; 5.89 s-1 for UDP-alpha-D-glucose (at pH 7.4 and 30°C) [Lei 2017]
Source tissue in Pleurotus ostreatus: mycelium [Lei 2017]
Subunits in Pleurotus ostreatus: x * 66400, SDS-PAGE [Lei 2017]; x * 62010, calculated from amino acid sequence [Lei 2017]
pH optimum in Pleurotus ostreatus: 7.4 [Lei 2017]
pH range in Pleurotus ostreatus: 5-8 (the enzyme is highly active at pH values from 5.0 to 8.0) [Lei 2017]
Temperature optimum in Pleurotus ostreatus: 30 °C [Lei 2017]
Temperature range in Pleurotus ostreatus: 20-40 °C (nearly half of the activity is maintained at temperatures below 30°C, whereas most of the activities are lost at temperatures above 40°C) [Lei 2017]
Cloning in Pleurotus ostreatus: expressed in Escherichia coli BL21 cells [Lei 2017]
Purification in Pleurotus ostreatus: Ni-NTA agarose column chromatography [Lei 2017]
Names used in Pleurotus ostreatus: TPS1 [Lei 2017]; trehalose-6-phosphate synthase [Lei 2017]

References:
[Lippert 1993] Lippert, K.; Galinski, E.A.; Trueper, H.G. Biosynthesis and function of trehalose in Ectothiorhodospira halochloris (1993), Antonie van Leeuwenhoek, 63, 85-91.
[Killick 1979] Killick, K.A. Trehalose 6-phosphate synthase from Dictyostelium discoideum: partial purification and characterization of the enzyme from young sorocarps (1979), Arch. Biochem. Biophys., 196, 121-133.
[Murphy 1965] Murphy, T.A.; Wyatt, G.R. The enzymes of glycogen and trehalose synthesis in silk moth fat body (1965), J. Biol. Chem., 240, 1500-1508.
[Lornitzo 1964] Lornitzo, F.A.; Goldman, D.S. Purification and properties of the transglucosylase inhibitor of Mycobacterium tuberculosis (1964), J. Biol. Chem., 239, 2730-2734.
[De Smet 2000] De Smet, K.A.L.; Weston, A.; Brown, I.N.; Young, D.B.; Robertson, B.D. Three pathways for trehalose biosynthesis in mycobacteria (2000), Microbiology, 146, 199-208.
[Pan 2002] Pan, Y.T.; Carroll, J.D.; Elbein, A.D. Trehalose-phosphate synthase of Mycobacterium tuberculosis. Cloning, expression and properties of the recombinant enzyme (2002), Eur. J. Biochem., 269, 6091-6100.
[Chen 2004] Chen, Q.; Haddad, G.G. Role of trehalose phosphate synthase and trehalose during hypoxia: from flies to mammals (2004), J. Exp. Biol., 207, 3125-3129.
[Martinez-Esparza 2009] Martinez-Esparza, M.; Martinez-Vicente, E.; Gonzalez-Parraga, P.; Ros, J.M.; Garcia-Penarrubia, P.; Argueelles, J.C. Role of trehalose-6P phosphatase (TPS2) in stress tolerance and resistance to macrophage killing in Candida albicans (2009), Int. J. Med. Microbiol., 299, 453-464.
[Chung 2008] Chung, J.S. A trehalose 6-phosphate synthase gene of the hemocytes of the blue crab, Callinectes sapidus: cloning, the expression, its enzyme activity and relationship to hemolymph trehalose levels (2008), Saline Syst., 4, 18.
[Jiang 2010] Jiang, Y.; Chen, X.M.; Liu, Y.J.; Li, Y.T.; Zhang, H.H.; Dyson, P.; Sheng, H.M.; An, L.Z. The catalytic efficiency of trehalose-6-phosphate synthase is effected by the N-loop at low temperatures (2010), Arch. Microbiol., 192, 937-943.
[Chen 2011] Chen, X.M.; Jiang, Y.; Li, Y.T.; Zhang, H.H.; Li, J.; Chen, X.; Zhao, Q.; Zhao, J.; Si, J.; Lin, Z.W.; Zhang, H.; Dyson, P.; An, L.Z. Regulation of expression of trehalose-6-phosphate synthase during cold shock in Arthrobacter strain A3 (2011), Extremophiles, 15, 499-508.
[Fernandez 2011] Fernandez, J.; Wilson, R. The sugar sensor, trehalose-6-phosphate synthase (tps1), regulates primary and secondary metabolism during infection by the rice blast fungus: will magnaporthe oryzaes sweet tooth become its achilles heel? (2011), Mycology, 2, 46-53.
[Tischler 2013] Tischler, D.; Niescher, S.; Kaschabek, S.R.; Schloemann, M. Trehalose phosphate synthases OtsA1 and OtsA2 of Rhodococcus opacus 1CP (2013), FEMS Microbiol. Lett., 342, 113-122.
[Shi 2014] Shi, Q.; Chung, J.S. Trehalose metabolism in the blue crab Callinectes sapidus: isolation of multiple structural cDNA isoforms of trehalose-6-phosphate synthase and their expression in muscles (2014), Gene, 536, 105-113.
[Dmitryjuk 2013] Dmitryjuk, M.; Dopieralska, M.; Lopienska-Biernat, E.; Fraczek, R. Purification and partial biochemical-genetic characterization of trehalose 6-phosphate synthase from muscles of adult female Ascaris suum (2013), J. Helminthol., 87, 212-221.
[Wang 2019a] Wang, S.; Zhao, Y.; Yi, L.; Shen, M.; Wang, C.; Zhang, X.; Yang, J.; Peng, Y.L.; Wang, D.; Liu, J. Crystal structures of Magnaporthe oryzae trehalose-6-phosphate synthase (MoTps1) suggest a model for catalytic process of Tps1 (2019), Biochem. J., 476, 3227-3240 .
[Lei 2017] Lei, M.; Wu, X.; Zhang, J.; Wang, H.; Huang, C. Gene cloning, expression, and characterization of trehalose-6-phosphate synthase from Pleurotus ostreatus (2017), J. Basic Microbiol., 57, 580-589 .
[Miao 2017] Miao, Y.; Tenor, J.L.; Toffaletti, D.L.; Maskarinec, S.A.; Liu, J.; Lee, R.E.; Perfect, J.R.; Brennan, R.G. Structural and in vivo studies on trehalose-6-phosphate synthase from pathogenic fungi provide insights into its catalytic mechanism, biological necessity, and potential for novel antifungal drug design (2017), mBio, 8, e00643-17 .